Curated chemical-gene interactions, Comparative Toxicogenomics Database
Organism: Homo sapiens

Interactions in context:
- the compound inhibits the reaction [Niacin results in increased activity of PPARG protein] (PMID 16386710)

Compound: 4-benzhydryloxy-1-(3-(1H-tetrazol-5-yl-)-propyl)piperidine (MeSH C116322)
